L-histidine biosynthesis in Nitratiruptor sp. (strain SB155-2)

Class: Amino-acid biosynthesis

Sub-pathway: L-histidine from 5-phospho-alpha-D-ribose 1-diphosphate
Step 1 of 9: ATP phosphoribosyltransferase, gene hisG (NIS_1169), UniProt A6Q469, EC 2.4.2.17
  1-(5-phospho-beta-D-ribosyl)-ATP + diphosphate = 5-phospho-alpha-D-ribose 1-diphosphate + ATP [RHEA:18473]
  Location: Cytoplasm
  Function: Catalyzes the condensation of ATP and 5-phosphoribose 1-diphosphate to form N'-(5'-phosphoribosyl)-ATP (PR-ATP). Has a crucial role in the pathway because the rate of histidine biosynthesis seems to be controlled primarily by regulation of HisG enzymatic activity.
  Evidence for the pathway: by sequence model
Step 4 of 9: 1-(5-phosphoribosyl)-5-[(5-phosphoribosylamino)methylideneamino] imidazole-4-carboxamide isomerase, gene hisA (NIS_1411), UniProt A6Q4V9, EC 5.3.1.16
  1-(5-phospho-beta-D-ribosyl)-5-[(5-phospho-beta-D-ribosylamino)methylideneamino]imidazole-4-carboxamide = 5-[(5-phospho-1-deoxy-D-ribulos-1-ylimino)methylamino]-1-(5-phospho-beta-D-ribosyl)imidazole-4-carboxamide [RHEA:15469]
  Location: Cytoplasm
  Evidence for the pathway: by sequence model
Step 5 of 9: Imidazole glycerol phosphate synthase subunit HisF, gene hisF (NIS_0059), UniProt A6Q117, EC 4.3.2.10
  5-[(5-phospho-1-deoxy-D-ribulos-1-ylimino)methylamino]-1-(5-phospho-beta-D-ribosyl)imidazole-4-carboxamide + L-glutamine = D-erythro-1-(imidazol-4-yl)glycerol 3-phosphate + 5-amino-1-(5-phospho-beta-D-ribosyl)imidazole-4-carboxamide + L-glutamate + H(+) [RHEA:24793]
  Location: Cytoplasm
  Function: IGPS catalyzes the conversion of PRFAR and glutamine to IGP, AICAR and glutamate. The HisF subunit catalyzes the cyclization activity that produces IGP and AICAR from PRFAR using the ammonia provided by the HisH subunit.
  Evidence for the pathway: by sequence model
Step 6 of 9: Imidazoleglycerol-phosphate dehydratase, gene hisB (NIS_0777), UniProt A6Q330, EC 4.2.1.19
  D-erythro-1-(imidazol-4-yl)glycerol 3-phosphate = 3-(imidazol-4-yl)-2-oxopropyl phosphate + H2O [RHEA:11040]
  Location: Cytoplasm
  Evidence for the pathway: by sequence model
Step 7 of 9: Histidinol-phosphate aminotransferase, gene hisC (NIS_0390), UniProt A6Q1Z5, EC 2.6.1.9
  L-histidinol phosphate + 2-oxoglutarate = 3-(imidazol-4-yl)-2-oxopropyl phosphate + L-glutamate [RHEA:23744]
  Cofactors: pyridoxal 5'-phosphate
  Evidence for the pathway: by sequence model
